2-oxoglutarate decarboxylation to succinyl-CoA
Organism: Saccharomyces cerevisiae S288C
Type: Gene Ontology causal activity model

Activities:
1. oxoglutarate dehydrogenase (succinyl-transferring) activity, enabled by KGD1 [GO_REF:0000123, PMID 9175438]
   hydron + 2-oxoglutarate(2-) + chemical entity => chemical entity + carbon dioxide [GO_REF:0000123]
   occurs in: mitochondrion [GO_REF:0000123, PMID 16823961]
   part of: cellular respiration [GO_REF:0000123, PMID 9175438]
   provides input for step 2 (KGD2 dihydrolipoyllysine-residue succinyltransferase activity) [GO_REF:0000123, PMID 9175438]

2. dihydrolipoyllysine-residue succinyltransferase activity, enabled by KGD2 [GO_REF:0000123, PMID 2115121]
   coenzyme A(4-) + chemical entity => succinyl-CoA(5-) + chemical entity [GO_REF:0000123]
   occurs in: mitochondrion [GO_REF:0000123, PMID 16823961]
   part of: cellular respiration [GO_REF:0000123, PMID 2115121]
   provides input for step 3 (LPD1 dihydrolipoyl dehydrogenase (NADH) activity) [GO_REF:0000123, PMID 2115121]

3. dihydrolipoyl dehydrogenase (NADH) activity, enabled by LPD1 [GO_REF:0000123, PMID 3528755]
   NAD(1-) + chemical entity => chemical entity + hydron + NADH(2-) [GO_REF:0000123]
   occurs in: mitochondrion [GO_REF:0000123, PMID 16823961]
   part of: cellular respiration [GO_REF:0000123, PMID 3528755]
   provides input for step 1 (KGD1 oxoglutarate dehydrogenase (succinyl-transferring) activity) [GO_REF:0000123, PMID 3528755]

Gene products: KGD1, KGD2, LPD1